AKT3 (Homo sapiens): relations recorded in INOH
The pairs below are inferred automatically from reactions and complexes. Any citations are for those, not for the pair itself. Where INOH names a whole class, such as kinases, every member is listed, tested or not.

AKT3 changes the state of TSC2 [PMID 12150915, 12172553, 15780592, 17604717, 17988211, 18466115 and 2 more].
AKT3 controls phosphorylation of FOXO1 [PMID 10102273, 10358075, 12114024, 12228231, 12857750, 15005655 and 8 more]; FOXO3 [PMID 10102273, 10358075, 11875118, 12857750, 14981546, 15005655 and 12 more]; FOXO4 [PMID 10102273, 10358075, 12857750, 15005655, 15987244, 16272144 and 5 more]; FOXO6 [PMID 10102273, 10358075, 12857750, 15005655, 15987244, 16272144 and 5 more]; GSK3B [PMID 9478990, 12668767, 17478001, 17604717, 17988211, 18204489 and 1 more]; TSC2 [PMID 12150915, 12172553, 15780592, 17604717, 17988211, 18466115 and 2 more].
AKT3 has its phosphorylation controlled by ACVR1 [PMID 15996891, 16303314]; ACVR1B [PMID 15996891, 16303314]; ACVR2A [PMID 15996891, 16303314]; ACVR2B [PMID 15996891, 16303314]; ACVRL1 [PMID 15996891, 16303314]; ALK [PMID 15996891, 16303314]; AMHR2 [PMID 15996891, 16303314]; ARAF [PMID 15996891, 16303314]; BMPR1A [PMID 15996891, 16303314]; BMPR1B [PMID 15996891, 16303314]; BMPR2 [PMID 15996891, 16303314]; BRAF [PMID 15996891, 16303314]; BTK [PMID 15996891, 16303314]; CAMK2A [PMID 15996891, 16303314]; CAMK2B [PMID 15996891, 16303314]; CAMK2D [PMID 15996891, 16303314]; CAMK2G [PMID 15996891, 16303314]; CCNH [PMID 15996891, 16303314]; CDC7 [PMID 15996891, 16303314]; CDK1 [PMID 15996891, 16303314]; CDK2 [PMID 15996891, 16303314]; CDK3 [PMID 15996891, 16303314]; CDK4 [PMID 15996891, 16303314]; CDK5 [PMID 15996891, 16303314]; CDK6 [PMID 15996891, 16303314].
AKT3 has its phosphorylation controlled by CDK7 [PMID 15996891, 16303314]; CDK8 [PMID 15996891, 16303314]; CDK9 [PMID 15996891, 16303314]; CHUK [PMID 15996891, 16303314]; CSK [PMID 15996891, 16303314]; CSNK1A1 [PMID 15996891, 16303314]; CSNK1D [PMID 15996891, 16303314]; CSNK1E [PMID 15996891, 16303314]; CSNK1G1 [PMID 15996891, 16303314]; CSNK1G2 [PMID 15996891, 16303314]; CSNK1G3 [PMID 15996891, 16303314]; EGFR [PMID 15996891, 16303314]; FGFR1 [PMID 15996891, 16303314]; FGFR2 [PMID 15996891, 16303314]; FGFR3 [PMID 15996891, 16303314]; FGFR4 [PMID 15996891, 16303314]; FLT1 [PMID 15996891, 16303314]; FLT4 [PMID 15996891, 16303314]; FYN [PMID 15996891, 16303314]; GFRA1 [PMID 15996891, 16303314]; GRK2 [PMID 15996891, 16303314]; GRK3 [PMID 15996891, 16303314]; GRK4 [PMID 15996891, 16303314]; GRK5 [PMID 15996891, 16303314]; GRK6 [PMID 15996891, 16303314].
AKT3 has its phosphorylation controlled by GRK7 [PMID 15996891, 16303314]; GSK3A [PMID 15996891, 16303314]; GSK3B [PMID 15996891, 16303314]; IGF1R [PMID 15996891, 16303314]; IKBKB [PMID 15996891, 16303314]; IKBKE [PMID 15996891, 16303314]; IKBKG [PMID 15996891, 16303314]; INSR [PMID 15996891, 16303314]; IRAK1 [PMID 15996891, 16303314]; IRAK2 [PMID 15996891, 16303314]; IRAK4 [PMID 15996891, 16303314]; ITK [PMID 15996891, 16303314]; JAK1 [PMID 15996891, 16303314]; JAK2 [PMID 15996891, 16303314]; JAK3 [PMID 15996891, 16303314]; KDR [PMID 15996891, 16303314]; KIT [PMID 15996891, 16303314]; LCK [PMID 15996891, 16303314]; LTK [PMID 15996891, 16303314]; MAP2K1 [PMID 15996891, 16303314]; MAP2K2 [PMID 15996891, 16303314]; MAP2K3 [PMID 15996891, 16303314]; MAP2K4 [PMID 15996891, 16303314]; MAP2K5 [PMID 15996891, 16303314]; MAP2K6 [PMID 15996891, 16303314].
AKT3 has its phosphorylation controlled by MAP2K7 [PMID 15996891, 16303314]; MAP3K1 [PMID 15996891, 16303314]; MAP3K10 [PMID 15996891, 16303314]; MAP3K11 [PMID 15996891, 16303314]; MAP3K12 [PMID 15996891, 16303314]; MAP3K13 [PMID 15996891, 16303314]; MAP3K14 [PMID 15996891, 16303314]; MAP3K2 [PMID 15996891, 16303314]; MAP3K21 [PMID 15996891, 16303314]; MAP3K3 [PMID 15996891, 16303314]; MAP3K5 [PMID 15996891, 16303314]; MAP3K7 [PMID 15996891, 16303314]; MAP3K8 [PMID 15996891, 16303314]; MAP3K9 [PMID 15996891, 16303314]; MAP4K2 [PMID 15996891, 16303314]; MAP4K3 [PMID 15996891, 16303314]; MAPK1 [PMID 15996891, 16303314]; MAPK10 [PMID 15996891, 16303314]; MAPK11 [PMID 15996891, 16303314]; MAPK12 [PMID 15996891, 16303314]; MAPK13 [PMID 15996891, 16303314]; MAPK14 [PMID 15996891, 16303314]; MAPK3 [PMID 15996891, 16303314]; MAPK7 [PMID 15996891, 16303314]; MAPK8 [PMID 15996891, 16303314].
AKT3 has its phosphorylation controlled by MAPK9 [PMID 15996891, 16303314]; MAPKAPK2 [PMID 15996891, 16303314]; MAPKAPK3 [PMID 15996891, 16303314]; MAPKAPK5 [PMID 15996891, 16303314]; MET [PMID 15996891, 16303314]; MKNK1 [PMID 15996891, 16303314]; MNAT1 [PMID 15996891, 16303314]; MOS [PMID 15996891, 16303314]; NGFR [PMID 15996891, 16303314]; NLK [PMID 15996891, 16303314]; NTRK1 [PMID 15996891, 16303314]; PAK1 [PMID 15996891, 16303314]; PAK2 [PMID 15996891, 16303314]; PAK4 [PMID 15996891, 16303314]; PAK5 [PMID 15996891, 16303314]; PAK6 [PMID 15996891, 16303314]; PDGFRA [PMID 15996891, 16303314]; PDGFRB [PMID 15996891, 16303314]; PLK1 [PMID 15996891, 16303314]; PLK3 [PMID 15996891, 16303314]; PRKAA1 [PMID 15996891, 16303314]; PRKAA2 [PMID 15996891, 16303314]; PRKAB1 [PMID 15996891, 16303314]; PRKAB2 [PMID 15996891, 16303314]; PRKACA [PMID 15996891, 16303314].
AKT3 has its phosphorylation controlled by PRKACB [PMID 15996891, 16303314]; PRKACG [PMID 15996891, 16303314]; PRKAG1 [PMID 15996891, 16303314]; PRKAG2 [PMID 15996891, 16303314]; PRKAG3 [PMID 15996891, 16303314]; PRKAR1A [PMID 15996891, 16303314]; PRKAR1B [PMID 15996891, 16303314]; PRKAR2A [PMID 15996891, 16303314]; PRKAR2B [PMID 15996891, 16303314]; PRKCA [PMID 15996891, 16303314]; PRKCB [PMID 15996891, 16303314]; PRKCD [PMID 15996891, 16303314]; PRKCE [PMID 15996891, 16303314]; PRKCG [PMID 15996891, 16303314]; PRKCH [PMID 15996891, 16303314]; PRKCI [PMID 15996891, 16303314]; PRKCQ [PMID 15996891, 16303314]; PRKCZ [PMID 15996891, 16303314]; PRKG1 [PMID 15996891, 16303314]; PRKG2 [PMID 15996891, 16303314]; PTK2 [PMID 15996891, 16303314]; PTK2B [PMID 15996891, 16303314]; RAF1 [PMID 15996891, 16303314]; RIPK1 [PMID 15996891, 16303314]; RIPK2 [PMID 15996891, 16303314].
AKT3 has its phosphorylation controlled by RIPK3 [PMID 15996891, 16303314]; RPS6KA1 [PMID 15996891, 16303314]; RPS6KA2 [PMID 15996891, 16303314]; RPS6KA3 [PMID 15996891, 16303314]; RPS6KA6 [PMID 15996891, 16303314]; RPS6KB1 [PMID 15996891, 16303314]; RPS6KB2 [PMID 15996891, 16303314]; RYK [PMID 15996891, 16303314]; SRC [PMID 15996891, 16303314]; SYK [PMID 15996891, 16303314]; TEC [PMID 15996891, 16303314]; TGFBR1 [PMID 15996891, 16303314]; TGFBR2 [PMID 15996891, 16303314]; TYK2 [PMID 15996891, 16303314]; WEE1 [PMID 15996891, 16303314]; ZAP70 [PMID 15996891, 16303314].
AKT3 has its state changed by ACVR1 [PMID 13678960, 15996891, 16303314]; ACVR1B [PMID 13678960, 15996891, 16303314]; ACVR2A [PMID 13678960, 15996891, 16303314]; ACVR2B [PMID 13678960, 15996891, 16303314]; ACVRL1 [PMID 13678960, 15996891, 16303314]; ALK [PMID 1374684, 1381348, 2466336, 2833705, 7543144, 7624799 and 118 more]; AMHR2 [PMID 13678960, 15996891, 16303314]; ARAF [PMID 13678960, 15996891, 16303314]; BMPR1A [PMID 13678960, 15996891, 16303314]; BMPR1B [PMID 13678960, 15996891, 16303314]; BMPR2 [PMID 13678960, 15996891, 16303314]; BRAF [PMID 13678960, 15996891, 16303314]; BTK [PMID 13678960, 15996891, 16303314]; CAMK2A [PMID 13678960, 15996891, 16303314]; CAMK2B [PMID 13678960, 15996891, 16303314]; CAMK2D [PMID 13678960, 15996891, 16303314]; CAMK2G [PMID 13678960, 15996891, 16303314]; CCNH [PMID 13678960, 15996891, 16303314]; CDC7 [PMID 13678960, 15996891, 16303314]; CDK1 [PMID 13678960, 15996891, 16303314]; CDK2 [PMID 13678960, 15996891, 16303314]; CDK3 [PMID 13678960, 15996891, 16303314]; CDK4 [PMID 13678960, 15996891, 16303314]; CDK5 [PMID 13678960, 15996891, 16303314]; CDK6 [PMID 13678960, 15996891, 16303314].
AKT3 has its state changed by CDK7 [PMID 13678960, 15996891, 16303314]; CDK8 [PMID 13678960, 15996891, 16303314]; CDK9 [PMID 13678960, 15996891, 16303314]; CHUK [PMID 13678960, 15996891, 16303314]; CSK [PMID 13678960, 15996891, 16303314]; CSNK1A1 [PMID 13678960, 15996891, 16303314]; CSNK1D [PMID 13678960, 15996891, 16303314]; CSNK1E [PMID 13678960, 15996891, 16303314]; CSNK1G1 [PMID 13678960, 15996891, 16303314]; CSNK1G2 [PMID 13678960, 15996891, 16303314]; CSNK1G3 [PMID 13678960, 15996891, 16303314]; EGFR [PMID 1374684, 1381348, 2466336, 2833705, 7543144, 7624799 and 118 more]; FGFR1 [PMID 1374684, 1381348, 2466336, 2833705, 7543144, 7624799 and 118 more]; FGFR2 [PMID 1374684, 1381348, 2466336, 2833705, 7543144, 7624799 and 118 more]; FGFR3 [PMID 1374684, 1381348, 2466336, 2833705, 7543144, 7624799 and 118 more]; FGFR4 [PMID 1374684, 1381348, 2466336, 2833705, 7543144, 7624799 and 118 more]; FLT1 [PMID 13678960, 15996891, 16303314]; FLT4 [PMID 13678960, 15996891, 16303314]; FYN [PMID 1374684, 1381348, 2466336, 2833705, 7543144, 7624799 and 118 more]; GFRA1 [PMID 13678960, 15996891, 16303314]; GRK2 [PMID 13678960, 15996891, 16303314]; GRK3 [PMID 13678960, 15996891, 16303314]; GRK4 [PMID 13678960, 15996891, 16303314]; GRK5 [PMID 13678960, 15996891, 16303314]; GRK6 [PMID 13678960, 15996891, 16303314].
AKT3 has its state changed by GRK7 [PMID 13678960, 15996891, 16303314]; GSK3A [PMID 13678960, 15996891, 16303314]; GSK3B [PMID 13678960, 15996891, 16303314]; IGF1R [PMID 13678960, 15996891, 16303314]; IKBKB [PMID 13678960, 15996891, 16303314]; IKBKE [PMID 13678960, 15996891, 16303314]; IKBKG [PMID 13678960, 15996891, 16303314]; INSR [PMID 13678960, 15996891, 16303314]; IRAK1 [PMID 1374684, 1381348, 2466336, 2833705, 7543144, 7624799 and 118 more]; IRAK2 [PMID 13678960, 15996891, 16303314]; IRAK4 [PMID 1374684, 1381348, 2466336, 2833705, 7543144, 7624799 and 118 more]; ITK [PMID 13678960, 15996891, 16303314]; JAK1 [PMID 1652056, 7982920, 8052307, 9029085, 9307042, 9512493 and 27 more]; JAK2 [PMID 1374684, 1381348, 2466336, 2833705, 7543144, 7624799 and 118 more]; JAK3 [PMID 1652056, 7982920, 8052307, 9029085, 9307042, 9512493 and 27 more]; KIT [PMID 1374684, 1381348, 2466336, 2833705, 7543144, 7624799 and 118 more]; LCK [PMID 1374684, 1381348, 1652056, 2466336, 2833705, 7543144 and 147 more]; LTK [PMID 13678960, 15996891, 16303314]; MAP2K1 [PMID 13678960, 15996891, 16303314]; MAP2K2 [PMID 13678960, 15996891, 16303314]; MAP2K3 [PMID 13678960, 15996891, 16303314]; MAP2K4 [PMID 13678960, 15996891, 16303314]; MAP2K5 [PMID 13678960, 15996891, 16303314]; MAP2K6 [PMID 13678960, 15996891, 16303314]; MAP2K7 [PMID 13678960, 15996891, 16303314].
AKT3 has its state changed by MAP3K1 [PMID 13678960, 15996891, 16303314]; MAP3K10 [PMID 13678960, 15996891, 16303314]; MAP3K11 [PMID 13678960, 15996891, 16303314]; MAP3K12 [PMID 13678960, 15996891, 16303314]; MAP3K13 [PMID 13678960, 15996891, 16303314]; MAP3K14 [PMID 13678960, 15996891, 16303314]; MAP3K2 [PMID 13678960, 15996891, 16303314]; MAP3K21 [PMID 13678960, 15996891, 16303314]; MAP3K3 [PMID 13678960, 15996891, 16303314]; MAP3K5 [PMID 13678960, 15996891, 16303314]; MAP3K7 [PMID 13678960, 15996891, 16303314]; MAP3K8 [PMID 13678960, 15996891, 16303314]; MAP3K9 [PMID 13678960, 15996891, 16303314]; MAP4K2 [PMID 13678960, 15996891, 16303314]; MAP4K3 [PMID 13678960, 15996891, 16303314]; MAPK1 [PMID 13678960, 15996891, 16303314]; MAPK10 [PMID 13678960, 15996891, 16303314]; MAPK3 [PMID 13678960, 15996891, 16303314]; MAPK7 [PMID 13678960, 15996891, 16303314]; MAPK8 [PMID 13678960, 15996891, 16303314]; MAPK9 [PMID 13678960, 15996891, 16303314]; MAPKAPK5 [PMID 13678960, 15996891, 16303314]; MET [PMID 1374684, 1381348, 2466336, 2833705, 7543144, 7624799 and 118 more]; MKNK1 [PMID 13678960, 15996891, 16303314]; MNAT1 [PMID 13678960, 15996891, 16303314].
AKT3 has its state changed by MOS [PMID 13678960, 15996891, 16303314]; NGFR [PMID 13678960, 15996891, 16303314]; NLK [PMID 13678960, 15996891, 16303314]; NTRK1 [PMID 13678960, 15996891, 16303314]; PAK1 [PMID 13678960, 15996891, 16303314]; PAK2 [PMID 13678960, 15996891, 16303314]; PAK4 [PMID 13678960, 15996891, 16303314]; PAK5 [PMID 13678960, 15996891, 16303314]; PAK6 [PMID 13678960, 15996891, 16303314]; PDGFRA [PMID 1374684, 1381348, 2466336, 2833705, 7543144, 7624799 and 118 more]; PDGFRB [PMID 1374684, 1381348, 1652056, 2466336, 2833705, 7543144 and 147 more]; PLK1 [PMID 13678960, 15996891, 16303314]; PLK3 [PMID 13678960, 15996891, 16303314]; PRKAA1 [PMID 13678960, 15996891, 16303314]; PRKAA2 [PMID 13678960, 15996891, 16303314]; PRKAB1 [PMID 13678960, 15996891, 16303314]; PRKAB2 [PMID 13678960, 15996891, 16303314]; PRKACA [PMID 13678960, 15996891, 16303314]; PRKACB [PMID 13678960, 15996891, 16303314]; PRKACG [PMID 13678960, 15996891, 16303314]; PRKAG1 [PMID 13678960, 15996891, 16303314]; PRKAG2 [PMID 13678960, 15996891, 16303314]; PRKAG3 [PMID 13678960, 15996891, 16303314]; PRKAR1A [PMID 13678960, 15996891, 16303314]; PRKAR1B [PMID 13678960, 15996891, 16303314].
AKT3 has its state changed by PRKAR2A [PMID 13678960, 15996891, 16303314]; PRKAR2B [PMID 13678960, 15996891, 16303314]; PRKG1 [PMID 13678960, 15996891, 16303314]; PRKG2 [PMID 13678960, 15996891, 16303314]; PTK2 [PMID 13678960, 15996891, 16303314]; PTK2B [PMID 13678960, 15996891, 16303314]; RIPK1 [PMID 13678960, 15996891, 16303314]; RIPK2 [PMID 13678960, 15996891, 16303314]; RIPK3 [PMID 13678960, 15996891, 16303314]; RPS6KA1 [PMID 13678960, 15996891, 16303314]; RPS6KA2 [PMID 13678960, 15996891, 16303314]; RPS6KA3 [PMID 13678960, 15996891, 16303314]; RPS6KA6 [PMID 13678960, 15996891, 16303314]; RPS6KB1 [PMID 13678960, 15996891, 16303314]; RPS6KB2 [PMID 13678960, 15996891, 16303314]; RYK [PMID 13678960, 15996891, 16303314]; SRC [PMID 1374684, 1381348, 1652056, 2466336, 2833705, 7543144 and 147 more]; SYK [PMID 1374684, 1381348, 2466336, 2833705, 7543144, 7624799 and 118 more]; TEC [PMID 13678960, 15996891, 16303314]; TGFBR1 [PMID 13678960, 15996891, 16303314]; TGFBR2 [PMID 13678960, 15996891, 16303314]; TYK2 [PMID 13678960, 15996891, 16303314]; WEE1 [PMID 13678960, 15996891, 16303314]; ZAP70 [PMID 13678960, 15996891, 16303314].